Curated chemical-gene interactions, Comparative Toxicogenomics Database
Organism: Mus musculus

Interactions in context:
- [APP protein mutant form co-treated with PSEN1 protein mutant form] results in decreased abundance of the compound (PMID 39172838)
- PF-06840003 inhibits the reaction [[APP protein mutant form co-treated with PSEN1 protein mutant form] results in decreased abundance of the compound] (PMID 39172838)
- [NR1I2 protein affects the susceptibility to Pregnenolone Carbonitrile] which affects the abundance of the compound (PMID 38971454)

Effects on cell and tissue processes:
- [1,3-butadiene affects amino acid biosynthetic process] which results in increased abundance of the compound, in Lung (PMID 34648870)
- [bisphenol A affects amino acid biosynthetic process] which results in decreased abundance of the compound, in Liver (PMID 31778932)
- [bisphenol S affects amino acid biosynthetic process] which results in decreased abundance of the compound, in Liver (PMID 31778932)
- [Dextran Sulfate affects amino acid biosynthetic process] which results in decreased abundance of the compound, in Testis (PMID 35093514)
- [bisphenol F affects amino acid metabolic process] which results in increased abundance of the compound, in Liver (PMID 38685157)
- [Doxorubicin affects amino acid metabolic process] which affects the abundance of the compound, in Heart (PMID 36100043)
- [Doxorubicin affects amino acid metabolic process] which affects the abundance of the compound, in Serum (PMID 36587877)
- [fuzi drug herbal co-treated with Huang Qi] affects the reaction [[Doxorubicin affects amino acid metabolic process] which affects the abundance of the compound], in Serum (PMID 36587877)
- [Glucose affects amino acid metabolic process] which results in decreased abundance of the compound, in Islets of Langerhans (PMID 40638403)
- [[Glucose co-treated with imeglimin] affects amino acid metabolic process] which results in decreased abundance of the compound, in Islets of Langerhans (PMID 40638403)
- [Tetrachlorodibenzodioxin affects amino acid metabolic process] which results in increased abundance of the compound, in Serum (PMID 38013089)
- [Tetrachlorodibenzodioxin affects amino acid metabolic process] which results in increased abundance of the compound, in Liver (PMID 38013089)
- [[Vehicle Emissions results in increased abundance of Particulate Matter] which affects amino acid metabolic process] which results in increased abundance of the compound, in Myocytes, Cardiac, Cell Line (PMID 36246901)
- [[Benzo(a)pyrene co-treated with 4-(N-methyl-N-nitrosamino)-1-(3-pyridyl)-1-butanone] affects metabolic process] which affects the abundance of the compound, in Feces (PMID 33939976)
- [perfluorooctane sulfonic acid affects regulation of cellular amino acid metabolic process] which results in increased abundance of the compound, in Liver (PMID 31926186)

Compound: Histidine (MeSH D006639)
